Positive regulation of insulin secretion 3 (Mouse)
GO-CAM causal activity model. Organism: Mus musculus.
Sourced from: gomodel:R-HSA-399997
Gene products: Anxa7, Chrm3, Gna11, Gnaq, Itpr1, Orai1, Plcb1, Stim1, Trpc1

Steps, upstream to downstream:
1. G protein-coupled acetylcholine receptor activity, enabled by Chrm3 [PMID 20440069]
   occurs in: plasma membrane [PMID 20440069]
   part of: phospholipase C-activating G protein-coupled acetylcholine receptor signaling pathway [PMID 20440069]
   directly positively regulates (+) step 3 (Gnaq G protein activity) [PMID 20440069]; step 2 (Gna11 G protein activity) [PMID 20440069]
2. G protein activity, enabled by Gna11 [PMID 26628681]
   occurs in: plasma membrane [PMID 9765251]
   part of: phospholipase C-activating G protein-coupled acetylcholine receptor signaling pathway [PMID 20440069]
   directly positively regulates (+) step 4 (Plcb1 phosphatidylinositol-4,5-bisphosphate phospholipase C activity) [PMID 20440069]
3. G protein activity, enabled by Gnaq [PMID 26628681]
   occurs in: plasma membrane [PMID 9765251]
   part of: phospholipase C-activating G protein-coupled acetylcholine receptor signaling pathway [PMID 20440069]
   directly positively regulates (+) step 4 (Plcb1 phosphatidylinositol-4,5-bisphosphate phospholipase C activity) [PMID 20440069]
4. phosphatidylinositol-4,5-bisphosphate phospholipase C activity, enabled by Plcb1 [PMID 9762362]
   occurs in: plasma membrane [PMID 16754659]
   part of: phospholipase C-activating G protein-coupled acetylcholine receptor signaling pathway [PMID 31268747]
   provides input for step 6 (Itpr1 inositol 1,4,5-trisphosphate-gated calcium channel activity)
5. GTPase-dependent fusogenic activity, enabled by Anxa7 [PMID 10570150, PMID 11994295]
   is causally upstream of or within, positive effect (+) step 10 (phospholipase C-activating G protein-coupled acetylcholine receptor signaling pathway) [PMID 10570150]
   is causally upstream of, positive effect (+) step 6 (Itpr1 inositol 1,4,5-trisphosphate-gated calcium channel activity) [PMID 10570150]
6. inositol 1,4,5-trisphosphate-gated calcium channel activity, enabled by Itpr1 [PMID 10570150]
   ends in: cytosol [PMID 10570150]
   part of: phospholipase C-activating G protein-coupled acetylcholine receptor signaling pathway [PMID 10570150]
   primary input: calcium(2+) [PMID 20440069]
   starts from: endoplasmic reticulum [PMID 10570150]
   directly positively regulates (+) step 7 (Stim1 channel activator activity)
7. channel activator activity, enabled by Stim1 [PMID 18452988]
   occurs in: plasma membrane [PMID 18452988]
   part of: phospholipase C-activating G protein-coupled acetylcholine receptor signaling pathway [PMID 18452988]
   directly positively regulates (+) step 8 (Orai1 store-operated calcium channel activity)
8. store-operated calcium channel activity, enabled by Orai1 [PMID 26494622]
   ends in: cytosol [PMID 26494622]
   occurs in: plasma membrane [PMID 17343823]
   part of: phospholipase C-activating G protein-coupled acetylcholine receptor signaling pathway [PMID 26494622]
   starts from: extracellular region [PMID 26494622]
   directly positively regulates (+) step 9 (Trpc1 store-operated calcium channel activity)
9. store-operated calcium channel activity, enabled by Trpc1 [PMID 26494622]
   ends in: cytosol [PMID 26494622]
   occurs in: plasma membrane [PMID 26494622]
   part of: phospholipase C-activating G protein-coupled acetylcholine receptor signaling pathway [PMID 26494622]
   starts from: extracellular region [PMID 26494622]
10. phospholipase C-activating G protein-coupled acetylcholine receptor signaling pathway
   occurs in: type B pancreatic cell [PMID 20440069]
   positively regulates (+) step 11 (insulin secretion) [PMID 20440069]
11. insulin secretion
   occurs in: type B pancreatic cell [PMID 20440069]